YvaP regulon
Bacillus subtilis 168, DBTBS 4.1

CatR (YvaP) is a paralogous gene of YodB.

Factor type: MarR/DUF24-type repressor
Consensus sequence: TTAC-N5-GTAA
Positions: relative to the transcription start

Repressed targets (2):
Operon yfiDE
  - yfiD: SigA promoter, site AAAATGTAACAAAATTACTTGACGTAAACAAGTTATGTATATATACTAGCTTACATTAAGTAAGTGATA at -54:+14, Chi BK, et al (2010): FT DB HM
  - yfiE
